# ATP8B2
Type: protein
Organism: Homo sapiens
Identifier: P98198
Protein name: Phospholipid-transporting ATPase ID

Targets:
ATP8B2 is a component of ATP8B2-CDC50A P4-ATPase complex (complex). PMID 30509129
ATP8B2 is a component of ATP8B2-CDC50B P4-ATPase complex (complex). PMID 30509129